MNXR124423: mannose-6-phosphate isomerase

Reaction: alpha-D-mannose 6-phosphate (MNXM1364108) = keto-D-fructose 6-phosphate (MNXM89629)
Mass and charge balanced.
Compounds:
- alpha-D-mannose 6-phosphate (MNXM1364108; chebi:60332), C6H11O9P, charge -2, SMILES O=P([O-])([O-])OC[C@H]1O[C@H](O)[C@@H](O)[C@@H](O)[C@@H]1O
- keto-D-fructose 6-phosphate (MNXM89629; chebi:57579), C6H11O9P, charge -2, SMILES O=C(CO)[C@@H](O)[C@H](O)[C@H](O)COP(=O)([O-])[O-]
EC numbers: 5.3.1.8 (mannose-6-phosphate isomerase); 5.3.1.9 (glucose-6-phosphate isomerase)

The same reaction in each source database:
- SABIO-RK 1124: D-Mannose 6-phosphate = D-Fructose 6-phosphate
